An enzyme

Reaction:
- 2 mono-beta-D-galactosyldiacylglycerol = acylmono-beta-D-galactosyldiacylglycerol + mono-beta-D-galactosylacylglycerol

Reactions in KEGG:
- 2 1,2-Diacyl-3-beta-D-galactosyl-sn-glycerol <=> 2-Acyl-3-O-(beta-D-galactosyl)-sn-glycerol + Acyl1-monogalactosyl-diacylglycerol (R04474)

Substrates:
- mono-beta-D-galactosyldiacylglycerol

Products:
- acylmono-beta-D-galactosyldiacylglycerol; mono-beta-D-galactosylacylglycerol

Pathways:
- Glycerolipid metabolism (map00561)

Name of this enzyme: galactolipid O-acyltransferase
EC 2.3.1.134
Class: Transferases > Acyltransferases > Transferring groups other than aminoacyl groups
Systematic name: mono-beta-D-galactosyldiacylglycerol:mono-beta-D-galactosyldiacylglycerol acyltransferase
Also called: galactolipid:galactolipid acyltransferase

Comment:
- Di-D-galactosyldiacylglycerol can also act as acceptor.

History:
- EC 2.3.1.134 created 1990

References:
- Heemskerk JWM et al. Localization of galactolipid:galactolipid galactosyltransferase and acyltransferase in outer envelope membrane of spinach chloroplasts. Biochim Biophys Acta 877:281-289 (1986)
- Heinz E. Some properties of the acyl galactoside-forming enzyme from leaves. Z Pflanzenphysiol 69:359-376 (1973)
